EC 1.11.1.19: dye decolorizing peroxidase (BRENDA) (part 3 of 7)

Strittmatter, E.; Liers, C.; Ullrich, R.; Wachter, S.; Hofrichter, M.; Plattner, D.A.; Piontek, K. First crystal structure of a fungal high-redox potential dye-decolorizing peroxidase: substrate interaction sites and long-range electron transfer (2013), J. Biol. Chem., 288, 4095-4102.
Organisms: Auricularia auricula-judae
Protein: dyp1 (I2DBY1)
Cofactors: heme
Crystal structure: to 2.1 A resolution. At the distal side of the heme molecule, flexible aspartate residue Asp168 plays a key role in catalysis. It guides incoming hydrogen peroxide toward the heme iron and mediates proton rearrangement in the process of Compound I formation. Afterward, its side chain changes its conformation, now pointing toward the protein backbone. A transient radical on the surface-exposed residue Tyr337 is the oxidation site for bulky substrates

Brissos, V.; Tavares, D.; Sousa, A.; Robalo, M.; Martins, L. Engineering a bacterial DyP-type peroxidase for enhanced oxidation of lignin-related phenolics at alkaline pH (2017), ACS Catal., 7, 3454-3465 .
Organisms: Pseudomonas putida, Pseudomonas putida MET94
Substrates and products: 1,2-phenylenediamine + H2O2 + H+ -> ? [Pseudomonas putida, Pseudomonas putida MET94]; 1,4-phenylenediamine + H2O2 + H+ -> ? [Pseudomonas putida, Pseudomonas putida MET94]; 2 1,2-phenylenediamine + H2O2 + H+ -> 4a,10a-dihydrophenazine-2,3-diamine + H2O [Pseudomonas putida]; 2 2,5-diaminobenzenesulfonic acid + H2O2 + H+ -> 2,7-diaminophenazine-1,6-disulfonic acid + H2O [Pseudomonas putida]; 2,2'-azino-bis(3-ethylbenzothiazoline-6-sulfonic acid) + H2O2 -> ? [Pseudomonas putida, Pseudomonas putida MET94]; 2,5-diaminobenzenesulfonic acid + H2O2 + H+ -> ? [Pseudomonas putida]; 2,6-dimethoxyphenol + H2O2 + H+ -> ? [Pseudomonas putida, Pseudomonas putida MET94]; 3 1,4-phenylenediamine + H2O2 + H+ -> (3E,6E)-3,6-bis[(4-aminophenyl)imino]cyclohexa-1,4-diene-1,4-diamine + H2O [Pseudomonas putida]; 3 N1-phenylbenzene-1,4-diamine + H2O2 + H+ -> (3E,6E)-3,6-bis[(4-anilinophenyl)imino]-N1-phenylcyclohexa-1,4-diene-1,4-diamine + H2O [Pseudomonas putida]; 4-aminodiphenylamine + H2O2 + H+ -> ? [Pseudomonas putida]; acetosyringone + H2O2 + H+ -> ? [Pseudomonas putida]; guaiacol + H2O2 + H+ -> ? [Pseudomonas putida, Pseudomonas putida MET94]; lignin + H2O2 + H+ -> ? [Pseudomonas putida]; methyl syringate + H2O2 + H+ -> ? [Pseudomonas putida]; syringaldehyde + H2O2 + H+ -> ? [Pseudomonas putida]
Cofactors: heme [Pseudomonas putida]
Inhibitors (-): H2O2 [Pseudomonas putida]
Ki: 0.7 mM for H2O2 (wild type enzyme, at pH 4.3 and 25°C) [Pseudomonas putida]
KM: 0.023 mM for 2,6-dimethoxyphenol (mutant enzyme E188K/H125R, at pH 4.3 and 25°C) [Pseudomonas putida]; 0.042 mM for 2,6-dimethoxyphenol (mutant enzyme E188K/A142V, at pH 5.5 and 25°C) [Pseudomonas putida]; 0.044 mM for H2O2 (mutant enzyme E188K/A142V/H125Y, at pH 5.5 and 25°C) [Pseudomonas putida]; 0.047 mM for H2O2 (mutant enzyme A142V, at pH 5.5 and 25°C) [Pseudomonas putida]; 0.058 mM for 2,6-dimethoxyphenol (mutant enzyme E188K/A142V/H125Y, at pH 5.5 and 25°C) [Pseudomonas putida]; 0.06 mM for 2,6-dimethoxyphenol (mutant enzyme E188K, at pH 4.3 and 25°C) [Pseudomonas putida]; 0.06 mM for H2O2 (wild type enzyme, at pH 4.3 and 25°C) [Pseudomonas putida]; 0.07 mM for 2,6-dimethoxyphenol (wild type enzyme, at pH 4.3 and 25°C) [Pseudomonas putida]; 0.08 mM for 2,6-dimethoxyphenol (mutant enzyme H125R, at pH 4.3 and 25°C) [Pseudomonas putida]; 0.16 mM for H2O2 (mutant enzyme E188K/A142V, at pH 5.5 and 25°C) [Pseudomonas putida]; 0.2 mM for H2O2 (mutant enzyme E188K, at pH 4.3 and 25°C) [Pseudomonas putida]; 0.2 mM for H2O2 (mutant enzyme E188K/H125R, at pH 4.3 and 25°C) [Pseudomonas putida]; 0.22 mM for 2,2'-azino-bis(3-ethylbenzothiazoline-6-sulfonic acid) (mutant enzyme E188K, at pH 4.3 and 25°C) [Pseudomonas putida]; 0.22 mM for H2O2 (mutant enzyme H125R, at pH 4.3 and 25°C) [Pseudomonas putida]; 0.25 mM for 2,6-dimethoxyphenol (mutant enzyme A142V, at pH 5.5 and 25°C) [Pseudomonas putida]; 0.26 mM for 2,2'-azino-bis(3-ethylbenzothiazoline-6-sulfonic acid) (mutant enzyme A142V, at pH 5.5 and 25°C) [Pseudomonas putida]; 0.28 mM for 2,2'-azino-bis(3-ethylbenzothiazoline-6-sulfonic acid) (mutant enzyme E188K/H125R, at pH 4.3 and 25°C) [Pseudomonas putida]; 0.5 mM for 2,2'-azino-bis(3-ethylbenzothiazoline-6-sulfonic acid) (mutant enzyme H125R, at pH 4.3 and 25°C) [Pseudomonas putida]; 1 mM for 2,2'-azino-bis(3-ethylbenzothiazoline-6-sulfonic acid) (mutant enzyme E188K/A142V, at pH 5.5 and 25°C) [Pseudomonas putida]; 1.1 mM for 2,2'-azino-bis(3-ethylbenzothiazoline-6-sulfonic acid) (mutant enzyme E188K/A142V/H125Y, at pH 5.5 and 25°C) [Pseudomonas putida]; 2.5 mM for 2,2'-azino-bis(3-ethylbenzothiazoline-6-sulfonic acid) (wild type enzyme, at pH 4.3 and 25°C) [Pseudomonas putida]
kcat: 0.02 s-1 for 2,6-dimethoxyphenol (mutant enzyme E188K/H125R, at pH 4.3 and 25°C) [Pseudomonas putida]; 0.03 s-1 for 2,6-dimethoxyphenol (mutant enzyme H125R, at pH 4.3 and 25°C) [Pseudomonas putida]; 0.05 s-1 for 2,6-dimethoxyphenol (wild type enzyme, at pH 4.3 and 25°C) [Pseudomonas putida]; 0.09 s-1 for 2,6-dimethoxyphenol (mutant enzyme E188K, at pH 4.3 and 25°C) [Pseudomonas putida]; 1.8 s-1 for 2,6-dimethoxyphenol (mutant enzyme A142V, at pH 5.5 and 25°C) [Pseudomonas putida]; 3.6 s-1 for 2,6-dimethoxyphenol (mutant enzyme E188K/A142V, at pH 5.5 and 25°C) [Pseudomonas putida]; 4.4 s-1 for H2O2 (mutant enzyme A142V, at pH 5.5 and 25°C) [Pseudomonas putida]; 4.4 s-1 for 2,2'-azino-bis(3-ethylbenzothiazoline-6-sulfonic acid) (mutant enzyme A142V, at pH 5.5 and 25°C) [Pseudomonas putida]; 6 s-1 for 2,6-dimethoxyphenol (mutant enzyme E188K/A142V/H125Y, at pH 5.5 and 25°C) [Pseudomonas putida]; 15 s-1 for H2O2 (mutant enzyme E188K/A142V, at pH 5.5 and 25°C) [Pseudomonas putida]; 15 s-1 for 2,2'-azino-bis(3-ethylbenzothiazoline-6-sulfonic acid) (mutant enzyme E188K/A142V, at pH 5.5 and 25°C) [Pseudomonas putida]; 15 s-1 for H2O2 (mutant enzyme E188K/A142V/H125Y, at pH 5.5 and 25°C) [Pseudomonas putida]; 15 s-1 for 2,2'-azino-bis(3-ethylbenzothiazoline-6-sulfonic acid) (mutant enzyme E188K/A142V/H125Y, at pH 5.5 and 25°C) [Pseudomonas putida]; 23 s-1 for H2O2 (wild type enzyme, at pH 4.3 and 25°C) [Pseudomonas putida]; 23 s-1 for 2,2'-azino-bis(3-ethylbenzothiazoline-6-sulfonic acid) (wild type enzyme, at pH 4.3 and 25°C) [Pseudomonas putida]; 26 s-1 for H2O2 (mutant enzyme H125R, at pH 4.3 and 25°C) [Pseudomonas putida]; 26 s-1 for 2,2'-azino-bis(3-ethylbenzothiazoline-6-sulfonic acid) (mutant enzyme H125R, at pH 4.3 and 25°C) [Pseudomonas putida]; 69 s-1 for H2O2 (mutant enzyme E188K/H125R, at pH 4.3 and 25°C) [Pseudomonas putida]; 69 s-1 for 2,2'-azino-bis(3-ethylbenzothiazoline-6-sulfonic acid) (mutant enzyme E188K/H125R, at pH 4.3 and 25°C) [Pseudomonas putida]; 128 s-1 for H2O2 (mutant enzyme E188K, at pH 4.3 and 25°C) [Pseudomonas putida]; 128 s-1 for 2,2'-azino-bis(3-ethylbenzothiazoline-6-sulfonic acid) (mutant enzyme E188K, at pH 4.3 and 25°C) [Pseudomonas putida]
kcat/KM: 0.16 mM-1 s-1 for methyl syringate (wild type enzyme, at pH 4.3 and 25°C) [Pseudomonas putida]; 0.4 mM-1 s-1 for 2,6-dimethoxyphenol (mutant enzyme H125R, at pH 4.3 and 25°C) [Pseudomonas putida]; 0.45 mM-1 s-1 for 1,2-phenylenediamine (wild type enzyme, at pH 4.3 and 25°C) [Pseudomonas putida]; 0.6 mM-1 s-1 for 2,6-dimethoxyphenol (mutant enzyme E188K/H125R, at pH 4.3 and 25°C) [Pseudomonas putida]; 0.7 mM-1 s-1 for 2,6-dimethoxyphenol (wild type enzyme, at pH 4.3 and 25°C) [Pseudomonas putida]; 1.1 mM-1 s-1 for 1,2-phenylenediamine (mutant enzyme E188K/A142V/H125Y, at pH 8.0 and 25°C) [Pseudomonas putida]; 1.2 mM-1 s-1 for guaiacol (wild type enzyme, at pH 4.3 and 25°C) [Pseudomonas putida]; 1.2 mM-1 s-1 for syringaldehyde (wild type enzyme, at pH 4.3 and 25°C) [Pseudomonas putida]; 1.5 mM-1 s-1 for 2,6-dimethoxyphenol (mutant enzyme E188K, at pH 4.3 and 25°C) [Pseudomonas putida]; 1.6 mM-1 s-1 for lignin (wild type enzyme, at pH 4.3 and 25°C) [Pseudomonas putida]; 2.5 mM-1 s-1 for 1,4-phenylenediamine (wild type enzyme, at pH 4.3 and 25°C) [Pseudomonas putida]; 2.6 mM-1 s-1 for acetosyringone (wild type enzyme, at pH 4.3 and 25°C) [Pseudomonas putida]; 2.9 mM-1 s-1 for 2,5-diaminobenzenesulfonic acid (wild type enzyme, at pH 4.3 and 25°C) [Pseudomonas putida]; 3.8 mM-1 s-1 for 2,5-diaminobenzenesulfonic acid (mutant enzyme E188K/A142V/H125Y, at pH 8.0 and 25°C) [Pseudomonas putida]; 4.1 mM-1 s-1 for lignin (mutant enzyme E188K/A142V/H125Y, at pH 8.5 and 25°C) [Pseudomonas putida]; 5 mM-1 s-1 for acetosyringone (mutant enzyme E188K/A142V/H125Y, at pH 8.5 and 25°C) [Pseudomonas putida]; 7.2 mM-1 s-1 for 2,6-dimethoxyphenol (mutant enzyme A142V, at pH 5.5 and 25°C) [Pseudomonas putida]; 9 mM-1 s-1 for 2,2'-azino-bis(3-ethylbenzothiazoline-6-sulfonic acid) (wild type enzyme, at pH 4.3 and 25°C) [Pseudomonas putida]; 14 mM-1 s-1 for 2,2'-azino-bis(3-ethylbenzothiazoline-6-sulfonic acid) (mutant enzyme E188K/A142V/H125Y, at pH 5.5 and 25°C) [Pseudomonas putida]; 14 mM-1 s-1 for methyl syringate (mutant enzyme E188K/A142V/H125Y, at pH 8.0 and 25°C) [Pseudomonas putida]; 15 mM-1 s-1 for 2,2'-azino-bis(3-ethylbenzothiazoline-6-sulfonic acid) (mutant enzyme E188K/A142V, at pH 5.5 and 25°C) [Pseudomonas putida]; 17 mM-1 s-1 for 2,2'-azino-bis(3-ethylbenzothiazoline-6-sulfonic acid) (mutant enzyme A142V, at pH 5.5 and 25°C) [Pseudomonas putida]; 18 mM-1 s-1 for 1,4-phenylenediamine (mutant enzyme E188K/A142V/H125Y, at pH 8.0 and 25°C) [Pseudomonas putida]; 22 mM-1 s-1 for guaiacol (mutant enzyme E188K/A142V/H125Y, at pH 8.5 and 25°C) [Pseudomonas putida]; 33 mM-1 s-1 for syringaldehyde (mutant enzyme E188K/A142V/H125Y, at pH 8.5 and 25°C) [Pseudomonas putida]; 52 mM-1 s-1 for 2,2'-azino-bis(3-ethylbenzothiazoline-6-sulfonic acid) (mutant enzyme H125R, at pH 4.3 and 25°C) [Pseudomonas putida]; 60 mM-1 s-1 for 2,2'-azino-bis(3-ethylbenzothiazoline-6-sulfonic acid) (mutant enzyme E188K, at pH 4.3 and 25°C) [Pseudomonas putida]; 90 mM-1 s-1 for H2O2 (mutant enzyme A142V, at pH 5.5 and 25°C) [Pseudomonas putida]; 90 mM-1 s-1 for H2O2 (mutant enzyme E188K/A142V, at pH 5.5 and 25°C) [Pseudomonas putida]; 90 mM-1 s-1 for 2,6-dimethoxyphenol (mutant enzyme E188K/A142V, at pH 5.5 and 25°C) [Pseudomonas putida]; 110 mM-1 s-1 for 2,6-dimethoxyphenol (mutant enzyme E188K/A142V/H125Y, at pH 5.5 and 25°C) [Pseudomonas putida]; 120 mM-1 s-1 for H2O2 (mutant enzyme H125R, at pH 4.3 and 25°C) [Pseudomonas putida]; 220 mM-1 s-1 for 4-aminodiphenylamine (wild type enzyme, at pH 4.3 and 25°C) [Pseudomonas putida]; 250 mM-1 s-1 for 2,2'-azino-bis(3-ethylbenzothiazoline-6-sulfonic acid) (mutant enzyme E188K/H125R, at pH 4.3 and 25°C) [Pseudomonas putida]; 340 mM-1 s-1 for H2O2 (mutant enzyme E188K/A142V/H125Y, at pH 5.5 and 25°C) [Pseudomonas putida]; 350 mM-1 s-1 for H2O2 (mutant enzyme E188K/H125R, at pH 4.3 and 25°C) [Pseudomonas putida]; 380 mM-1 s-1 for H2O2 (wild type enzyme, at pH 4.3 and 25°C) [Pseudomonas putida]; 420 mM-1 s-1 for 4-aminodiphenylamine (mutant enzyme E188K/A142V/H125Y, at pH 5.0 and 25°C) [Pseudomonas putida]
kcat/KM: 640 mM-1 s-1 for H2O2 (mutant enzyme E188K, at pH 4.3 and 25°C) [Pseudomonas putida]
Variants: E188K (the mutant shows 3-4fold higher activity for 2,2'-azino-bis(3-ethylbenzothiazoline-6-sulfonic acid) in comparison to the wild type enzyme) [Pseudomonas putida]; E188K/A142V (the mutant shows 2fold higher activity for 2,2'-azino-bis(3-ethylbenzothiazoline-6-sulfonic acid) in comparison to the wild type enzyme) [Pseudomonas putida]; E188K/A142V/H125Y (the mutant shows a 100fold enhanced catalytic efficiency (kcat/Km) for 2,6-dimethoxyphenol and 2fold higher activity for 2,2'-azino-bis(3-ethylbenzothiazoline-6-sulfonic acid) in comparison to the wild type enzyme) [Pseudomonas putida]; E188K/H125R (the mutant shows 6fold higher activity for 2,2'-azino-bis(3-ethylbenzothiazoline-6-sulfonic acid) in comparison to the wild type enzyme) [Pseudomonas putida]; H125R (the mutant shows 3-4fold higher activity for 2,2'-azino-bis(3-ethylbenzothiazoline-6-sulfonic acid) in comparison to the wild type enzyme) [Pseudomonas putida]
pH optimum: 4.3 [Pseudomonas putida]
Cloning: expressed in Escherichia coli BL21 Star (DE3) cells [Pseudomonas putida]
Names used: dye-decolorizing peroxidase [Pseudomonas putida]; DyP [Pseudomonas putida]

Lauber, C.; Schwarz, T.; Nguyen, Q.K.; Lorenz, P.; Lochnit, G.; Zorn, H. Identification, heterologous expression and characterization of a dye-decolorizing peroxidase of Pleurotus sapidus (2017), AMB Express, 7, 164 .
Organisms: Pleurotus sapidus, Pleurotus sapidus DSM 8266
Protein: A0A0F7VJ89 [Pleurotus sapidus, Pleurotus sapidus DSM 8266]
Natural substrates and products: Reactive Blue 5 + H2O2 -> phthalate + 2,2'-disulfonyl azobenzene + 3-((4-amino-6-chloro-1,3,5-triazin-2-yl)amino)benzenesulfonate + H2O [Pleurotus sapidus, Pleurotus sapidus DSM 8266]
Substrates and products: 2,2'-azino-bis(3-ethylbenzothiazoline-6-sulfonic acid) + H2O2 -> ? [Pleurotus sapidus, Pleurotus sapidus DSM 8266]; 2,6-dimethoxyphenol + H2O2 + H+ -> ? [Pleurotus sapidus, Pleurotus sapidus DSM 8266]; annatto + H2O2 + H+ -> ? [Pleurotus sapidus]; beta-carotene + H2O2 + H+ -> ? [Pleurotus sapidus]; guaiacol + H2O2 + H+ -> ? [Pleurotus sapidus, Pleurotus sapidus DSM 8266]; the enzyme has an oxidase function in addition to a peroxidase activity [Pleurotus sapidus, Pleurotus sapidus DSM 8266]
KM: 0.024 mM for Reactive Blue 5 (at pH 4.0 and 30°C) [Pleurotus sapidus]; 0.099 mM for 2,2'-azino-bis(3-ethylbenzothiazoline-6-sulfonic acid) (at pH 3.8 and 30°C) [Pleurotus sapidus]; 0.713 mM for guaiacol (at pH 4.5 and 30°C) [Pleurotus sapidus]; 1.227 mM for 2,6-dimethoxyphenol (at pH 4.5 and 30°C) [Pleurotus sapidus]
kcat: 18 s-1 for Reactive Blue 5 (at pH 4.0 and 30°C) [Pleurotus sapidus]; 60 s-1 for 2,6-dimethoxyphenol (at pH 4.5 and 30°C) [Pleurotus sapidus]; 74 s-1 for guaiacol (at pH 4.5 and 30°C) [Pleurotus sapidus]; 375 s-1 for 2,2'-azino-bis(3-ethylbenzothiazoline-6-sulfonic acid) (at pH 3.8 and 30°C) [Pleurotus sapidus]
kcat/KM: 49 mM-1 s-1 for 2,6-dimethoxyphenol (at pH 4.5 and 30°C) [Pleurotus sapidus]; 100 mM-1 s-1 for guaiacol (at pH 4.5 and 30°C) [Pleurotus sapidus]; 750 mM-1 s-1 for Reactive Blue 5 (at pH 4.0 and 30°C) [Pleurotus sapidus]; 3800 mM-1 s-1 for 2,2'-azino-bis(3-ethylbenzothiazoline-6-sulfonic acid) (at pH 3.8 and 30°C) [Pleurotus sapidus]
Post-translational modification: glycoprotein [Pleurotus sapidus]
Subunits: homodimer (2 * 57100, calculated from amino acid sequence) [Pleurotus sapidus]; homodimer (2 * 57600, SDS-PAGE) [Pleurotus sapidus]
Molecular weight: 115000 Da (gel filtration) [Pleurotus sapidus]
pH optimum: 3.5-4.5 [Pleurotus sapidus]
pI: 5.7 (calculated from amino acid sequence) [Pleurotus sapidus]; 6.7 (isoelectric focusing) [Pleurotus sapidus]
Thermal stability: 15-70 °C (after 5 min incubation, respectively, the enzyme shows 100% activity between 15 and 25°C, about 85% activity at 30-35°C, about 75% activity at 40-45°C, about 62% activity at 50°C, and less than 30% activity at 55°C and above) [Pleurotus sapidus]
Cloning: expressed in Trichoderma reesei [Pleurotus sapidus]
Purification: phenyl-Sepharose column chromatography and SP Sepharose 200 column chromatography [Pleurotus sapidus]
Names used: dye-decolorizing peroxidase [Pleurotus sapidus]; DyP [Pleurotus sapidus]

Behrens, C.J.; Zelena, K.; Berger, R.G. Comparative cold shock expression and characterization of fungal dye-decolorizing peroxidases (2016), Appl. Biochem. Biotechnol., 179, 1404-1417 .
Organisms: Auricularia auricula-judae, Auricularia auricula-judae 11326, Bjerkandera adusta, Mycetinis scorodonius, Pleurotus ostreatus, Pleurotus ostreatus 1020
Substrates and products: 2,2'-azino-bis(3-ethylbenzothiazoline-6-sulfonic acid) + H2O2 -> ? [Pleurotus ostreatus, Bjerkandera adusta, Auricularia auricula-judae, Mycetinis scorodonius, Pleurotus ostreatus 1020, Auricularia auricula-judae 11326]; norbixin + H2O2 -> ? [Pleurotus ostreatus, Bjerkandera adusta, Auricularia auricula-judae, Mycetinis scorodonius, Pleurotus ostreatus 1020, Auricularia auricula-judae 11326]
Cofactors: heme [Pleurotus ostreatus, Bjerkandera adusta, Auricularia auricula-judae, Mycetinis scorodonius]
KM: 0.0085 mM for 2,2'-azino-bis(3-ethylbenzothiazoline-6-sulfonic acid) (at pH 4.0 and 30°C) [Mycetinis scorodonius]; 0.1521 mM for 2,2'-azino-bis(3-ethylbenzothiazoline-6-sulfonic acid) (at pH 4.0 and 30°C) [Bjerkandera adusta]; 0.1875 mM for 2,2'-azino-bis(3-ethylbenzothiazoline-6-sulfonic acid) (at pH 4.0 and 30°C) [Auricularia auricula-judae]; 1.5873 mM for 2,2'-azino-bis(3-ethylbenzothiazoline-6-sulfonic acid) (at pH 4.0 and 30°C) [Pleurotus ostreatus]
kcat: 0.02 s-1 for 2,2'-azino-bis(3-ethylbenzothiazoline-6-sulfonic acid) (at pH 4.0 and 30°C) [Mycetinis scorodonius]; 0.96 s-1 for 2,2'-azino-bis(3-ethylbenzothiazoline-6-sulfonic acid) (at pH 4.0 and 30°C) [Bjerkandera adusta]; 1.15 s-1 for 2,2'-azino-bis(3-ethylbenzothiazoline-6-sulfonic acid) (at pH 4.0 and 30°C) [Auricularia auricula-judae]
kcat/KM: 2.43 mM-1 s-1 for 2,2'-azino-bis(3-ethylbenzothiazoline-6-sulfonic acid) (at pH 4.0 and 30°C) [Mycetinis scorodonius]; 6.12 mM-1 s-1 for 2,2'-azino-bis(3-ethylbenzothiazoline-6-sulfonic acid) (at pH 4.0 and 30°C) [Auricularia auricula-judae]; 6.31 mM-1 s-1 for 2,2'-azino-bis(3-ethylbenzothiazoline-6-sulfonic acid) (at pH 4.0 and 30°C) [Bjerkandera adusta]
Subunits: x * 50300, calculated from SDS-PAGE [Mycetinis scorodonius]; x * 52800, calculated from SDS-PAGE [Bjerkandera adusta]; x * 52900, calculated from SDS-PAGE [Auricularia auricula-judae]
pH optimum: 2.5 [Mycetinis scorodonius]; 4 [Auricularia auricula-judae]; 4.5 [Bjerkandera adusta]; 5 [Pleurotus ostreatus]
Temperature optimum: 30-40 °C [Pleurotus ostreatus]; 40-60 °C [Mycetinis scorodonius]; 70 °C [Bjerkandera adusta, Auricularia auricula-judae]
Thermal stability: 30-40 °C (the enzyme is stable at a temperature of 30°C for 1 h, but a sharp decrease is detected after the incubation at 40°C. The enzyme shows almost no activity at 60°C) [Pleurotus ostreatus, Mycetinis scorodonius]; 50 °C (the enzyme shows a residual activity of ca. 80% after incubation at 50°C for 1 h. The enzyme shows almost no activity at 60°C) [Bjerkandera adusta, Auricularia auricula-judae]
Cloning: expressed in Escherichia coli BL21(DE3)Star cells [Pleurotus ostreatus, Bjerkandera adusta, Auricularia auricula-judae, Mycetinis scorodonius]
Purification: Ni-NTA bead chromatography [Pleurotus ostreatus, Bjerkandera adusta, Auricularia auricula-judae, Mycetinis scorodonius]
Names used: dye-decolorizing peroxidase [Pleurotus ostreatus, Bjerkandera adusta, Auricularia auricula-judae, Mycetinis scorodonius]; DyP [Pleurotus ostreatus, Bjerkandera adusta, Auricularia auricula-judae, Mycetinis scorodonius]

Zhang, C.; Xin, Y.; Wang, Y.; Guo, T.; Lu, S.; Kong, J. Identification of a novel dye-decolorizing peroxidase, EfeB, translocated by a twin-arginine translocation system in Streptococcus thermophilus CGMCC 7.179 (2015), Appl. Environ. Microbiol., 81, 6108-6119 .
Organisms: Streptococcus thermophilus, Streptococcus thermophilus CGMCC 7.179
Natural substrates and products: Reactive Blue 5 + H2O2 -> phthalate + 2,2'-disulfonyl azobenzene + 3-((4-amino-6-chloro-1,3,5-triazin-2-yl)amino)benzenesulfonate + H2O [Streptococcus thermophilus, Streptococcus thermophilus CGMCC 7.179]
Subunits: x * SDS-PAGE [Streptococcus thermophilus]
Names used: dye-decolorizing peroxidase [Streptococcus thermophilus]; EfeB [Streptococcus thermophilus]

Santos, A.; Mendes, S.; Brissos, V.; Martins, L. New dye-decolorizing peroxidases from Bacillus subtilis and Pseudomonas putida MET94 Towards biotechnological applications (2014), Appl. Microbiol. Biotechnol., 98, 2053-2065 .
Organisms: Bacillus subtilis, Bacillus subtilis 168, Pseudomonas putida, Pseudomonas putida MET94
Natural substrates and products: Reactive Blue 5 + H2O2 -> phthalate + 2,2'-disulfonyl azobenzene + 3-((4-amino-6-chloro-1,3,5-triazin-2-yl)amino)benzenesulfonate + H2O [Bacillus subtilis, Pseudomonas putida, Bacillus subtilis 168, Pseudomonas putida MET94]
Substrates and products: 2,2'-azino-bis(3-ethylbenzothiazoline-6-sulfonic acid) + H2O2 -> ? [Bacillus subtilis, Pseudomonas putida, Bacillus subtilis 168, Pseudomonas putida MET94]; acetosyringone + H2O2 + H+ -> ? [Bacillus subtilis, Pseudomonas putida, Bacillus subtilis 168, Pseudomonas putida MET94]; Acid Black 194 + H2O2 + H+ -> ? [Bacillus subtilis, Pseudomonas putida, Bacillus subtilis 168, Pseudomonas putida MET94]; Acid Black 210 + H2O2 + H+ -> ? [Bacillus subtilis, Pseudomonas putida]; Acid Blue 62 + H2O2 + H+ -> ? [Bacillus subtilis, Pseudomonas putida]; Acid Orange 7 + H2O2 + H+ -> ? [Bacillus subtilis, Pseudomonas putida]; Acid Red 266 + H2O2 + H+ -> ? [Bacillus subtilis, Pseudomonas putida]; Acid Red 299 + H2O2 + H+ -> ? [Bacillus subtilis, Pseudomonas putida]; Acid Yellow 49 + H2O2 + H+ -> ? [Bacillus subtilis, Pseudomonas putida]; Direct Blue 1 + H2O2 + H+ -> ? [Bacillus subtilis, Pseudomonas putida]; Direct Red 80 + H2O2 + H+ -> ? [Bacillus subtilis, Pseudomonas putida]; Direct Red R + H2O2 + H+ -> ? [Bacillus subtilis, Pseudomonas putida]; Disperse Blue 1 + H2O2 + H+ -> ? [Bacillus subtilis, Pseudomonas putida]; Disperse Red 60 + H2O2 + H+ -> ? [Bacillus subtilis, Pseudomonas putida]; Fe2+ + H2O2 + H+ -> ? [Bacillus subtilis, Pseudomonas putida]; guaiacol + H2O2 + H+ -> ? [Bacillus subtilis, Pseudomonas putida, Bacillus subtilis 168, Pseudomonas putida MET94]; Methyl Red + H2O2 + H+ -> ? [Bacillus subtilis, Pseudomonas putida]; Mn2+ + H2O2 + H+ -> ? [Bacillus subtilis, Pseudomonas putida]; Mordant Black 17 + H2O2 + H+ -> ? [Bacillus subtilis, Pseudomonas putida]; Mordant Black 3 + H2O2 + H+ -> ? [Bacillus subtilis, Pseudomonas putida]; Mordant Black 9 + H2O2 + H+ -> ? [Bacillus subtilis, Pseudomonas putida]; Reactive Blue 19 + H2O2 + H+ -> ? [Bacillus subtilis, Pseudomonas putida]; Reactive Red 4 + H2O2 + H+ -> ? [Bacillus subtilis, Pseudomonas putida]; Reactive Yellow 145 + H2O2 + H+ -> ? [Bacillus subtilis, Pseudomonas putida]; syringaldehyde + H2O2 + H+ -> ? [Bacillus subtilis, Pseudomonas putida]; veratryl alcohol + H2O2 + H+ -> ? [Bacillus subtilis, Pseudomonas putida]
Inhibitors (-): H2O2 [Bacillus subtilis, Pseudomonas putida]
Ki: 0.2 mM for H2O2 (at pH 4.0 and 30°C) [Bacillus subtilis]; 0.43 mM for H2O2 (at pH 5.0 and 30°C) [Pseudomonas putida]
KM: 0.007 mM for H2O2 (with 2,2'-azino-bis(3-ethylbenzothiazoline-6-sulfonic acid) as cosubstrate, at pH 4.0 and 30°C) [Bacillus subtilis]; 0.03 mM for Acid Blue 62 (at pH 5.0 and 30°C) [Pseudomonas putida]; 0.035 mM for guaiacol (at pH 5.0 and 30°C) [Pseudomonas putida]; 0.035 mM for acetosyringone (at pH 5.0 and 30°C) [Pseudomonas putida]; 0.04 mM for Reactive Blue 5 (at pH 5.0 and 30°C) [Pseudomonas putida]; 0.048 mM for syringaldehyde (at pH 5.0 and 30°C) [Pseudomonas putida]; 0.079 mM for H2O2 (with 2,2'-azino-bis(3-ethylbenzothiazoline-6-sulfonic acid) as cosubstrate, at pH 5.0 and 30°C) [Pseudomonas putida]; 0.123 mM for Mn2+ (at pH 5.0 and 30°C) [Pseudomonas putida]; 0.157 mM for Reactive Blue 5 (at pH 4.0 and 30°C) [Bacillus subtilis]; 0.166 mM for 2,2'-azino-bis(3-ethylbenzothiazoline-6-sulfonic acid) (at pH 4.0 and 30°C) [Bacillus subtilis]; 0.32 mM for Mordant black 9 (at pH 5.0 and 30°C) [Pseudomonas putida]; 0.385 mM for Mordant black 9 (at pH 4.0 and 30°C) [Bacillus subtilis]; 0.444 mM for Acid Blue 62 (at pH 4.0 and 30°C) [Bacillus subtilis]; 0.499 mM for guaiacol (at pH 4.0 and 30°C) [Bacillus subtilis]; 2.5 mM for 2,2'-azino-bis(3-ethylbenzothiazoline-6-sulfonic acid) (at pH 5.0 and 30°C) [Pseudomonas putida]
kcat/KM: 0.3 mM-1 s-1 for guaiacol (at pH 4.0 and 30°C) [Bacillus subtilis]; 1.2 mM-1 s-1 for syringaldehyde (at pH 5.0 and 30°C) [Pseudomonas putida]; 2.4 mM-1 s-1 for acetosyringone (at pH 5.0 and 30°C) [Pseudomonas putida]; 3.4 mM-1 s-1 for guaiacol (at pH 5.0 and 30°C) [Pseudomonas putida]; 8 mM-1 s-1 for 2,2'-azino-bis(3-ethylbenzothiazoline-6-sulfonic acid) (at pH 5.0 and 30°C) [Pseudomonas putida]; 10 mM-1 s-1 for Mordant black 9 (at pH 4.0 and 30°C) [Bacillus subtilis]; 20 mM-1 s-1 for Acid Blue 62 (at pH 4.0 and 30°C) [Bacillus subtilis]; 50 mM-1 s-1 for Mordant black 9 (at pH 5.0 and 30°C) [Pseudomonas putida]; 50 mM-1 s-1 for Reactive Blue 5 (at pH 4.0 and 30°C) [Bacillus subtilis]; 52 mM-1 s-1 for Mn2+ (at pH 5.0 and 30°C) [Pseudomonas putida]; 70 mM-1 s-1 for 2,2'-azino-bis(3-ethylbenzothiazoline-6-sulfonic acid) (at pH 4.0 and 30°C) [Bacillus subtilis]; 180 mM-1 s-1 for H2O2 (with 2,2'-azino-bis(3-ethylbenzothiazoline-6-sulfonic acid) as cosubstrate, at pH 5.0 and 30°C) [Pseudomonas putida]; 200 mM-1 s-1 for Reactive Blue 5 (at pH 5.0 and 30°C) [Pseudomonas putida]; 240 mM-1 s-1 for Acid Blue 62 (at pH 5.0 and 30°C) [Pseudomonas putida]; 2000 mM-1 s-1 for H2O2 (with 2,2'-azino-bis(3-ethylbenzothiazoline-6-sulfonic acid) as cosubstrate, at pH 4.0 and 30°C) [Bacillus subtilis]
Subunits: homotetramer (4 * 32000, SDS-PAGE) [Pseudomonas putida]; monomer (1 * 48000, SDS-PAGE) [Bacillus subtilis]
Molecular weight: 48000 Da (gel filtration) [Bacillus subtilis]; 120000 Da (gel filtration) [Pseudomonas putida]
pH optimum: 4 [Bacillus subtilis]; 5 [Pseudomonas putida]
Temperature optimum: 10-30 °C [Pseudomonas putida]; 20-30 °C [Bacillus subtilis]
pH stability: 5 (the enzyme activity remains stable for 16 h at pH 5.0) [Bacillus subtilis, Pseudomonas putida]
Thermal stability: 40 °C (the enzyme activity remains stable for 53 h at 40°C) [Bacillus subtilis, Pseudomonas putida]
Cloning: expressed in Escherichia coli BL21(DE3) Star cells [Bacillus subtilis, Pseudomonas putida]
Purification: Q Sepharose column chromatography and Superdex 200 gel filtration [Pseudomonas putida]; SP-Sepharose column chromatography Mono S column chromatography, and Superdex 75 gel filtration [Bacillus subtilis]
Names used: dye-decolorizing peroxidase [Bacillus subtilis, Pseudomonas putida]; DyP [Bacillus subtilis, Pseudomonas putida]

Yoshida, T.; Sugano, Y. A structural and functional perspective of DyP-type peroxidase family (2015), Arch. Biochem. Biophys., 574, 49-55 .
Organisms: Bjerkandera adusta, Bjerkandera adusta Dec 1
Protein: dyp (Q8WZK8) [Bjerkandera adusta, Bjerkandera adusta Dec 1]
Substrates and products: Reactive Blue 19 + H2O2 + H+ -> ? [Bjerkandera adusta, Bjerkandera adusta Dec 1]
Cofactors: heme [Bjerkandera adusta]
KM: 0.08 mM for Reactive Blue 19 (pH and temperature not specified in the publication) [Bjerkandera adusta]
kcat: 980 s-1 for Reactive Blue 19 (pH and temperature not specified in the publication) [Bjerkandera adusta]
pH optimum: 3.2 [Bjerkandera adusta]
Names used: DyP [Bjerkandera adusta]

Singh, R.; Eltis, L.D. The multihued palette of dye-decolorizing peroxidases (2015), Arch. Biochem. Biophys., 574, 56-65 .
Organisms: Amycolatopsis sp.
Protein: dyp2 (K7N5M8)
Natural substrates and products: Reactive Blue 5 + H2O2 -> phthalate + 2,2'-disulfonyl azobenzene + 3-((4-amino-6-chloro-1,3,5-triazin-2-yl)amino)benzenesulfonate + H2O
Substrates and products: 2,2'-azino-bis(3-ethylbenzothiazoline-6-sulfonic acid) + H2O2 -> ?; Mn2+ + H2O2 -> ?
Cofactors: heme
KM: 0.013 mM for 2,2'-azino-bis(3-ethylbenzothiazoline-6-sulfonic acid) (pH and temperature not specified in the publication); 0.21 mM for Mn2+ (pH and temperature not specified in the publication)
kcat: 24 s-1 for Mn2+ (pH and temperature not specified in the publication); 87 s-1 for 2,2'-azino-bis(3-ethylbenzothiazoline-6-sulfonic acid) (pH and temperature not specified in the publication)
kcat/KM: 120 mM-1 s-1 for Mn2+ (pH and temperature not specified in the publication); 6600 mM-1 s-1 for 2,2'-azino-bis(3-ethylbenzothiazoline-6-sulfonic acid) (pH and temperature not specified in the publication)
Names used: dye-decolorizing peroxidase; DyP

Liu, X.; Yuan, Z.; Wang, J.; Cui, Y.; Liu, S.; Ma, Y.; Gu, L.; Xu, S. Crystal structure and biochemical features of dye-decolorizing peroxidase YfeX from Escherichia coli O157 Asp(143) and Arg(232) play divergent roles toward different substrates (2017), Biochem. Biophys. Res. Commun., 484, 40-44 .
Organisms: Escherichia coli, Escherichia coli O157
Substrates and products: 2,2'-azino-bis(3-ethylbenzothiazoline-6-sulfonic acid) + H2O2 -> ? [Escherichia coli, Escherichia coli O157]; catechol + H2O2 + H+ -> ? [Escherichia coli, Escherichia coli O157]; guaiacol + H2O2 + H+ -> ? [Escherichia coli, Escherichia coli O157]; Reactive Blue 19 + H2O2 -> ? [Escherichia coli, Escherichia coli O157]
Cofactors: heme [Escherichia coli]
Variants: D143A (the mutant shows no activity towards 2,2'-azino-bis(3-ethylbenzothiazoline-6-sulfonic acid) and guaiacol, but about 20% of wild type activity with Reactive Blue 19 and 10% activity with catechol) [Escherichia coli]; D143N (the mutant shows no activity towards guaiacol, catechol, Reactive Blue 19 and 2,2'-azino-bis(3-ethylbenzothiazoline-6-sulfonic acid)) [Escherichia coli]; H215A (the mutant shows no activity towards guaiacol, catechol, Reactive Blue 19 and 2,2'-azino-bis(3-ethylbenzothiazoline-6-sulfonic acid)) [Escherichia coli]; L246W (the mutant shows no activity towards guaiacol, catechol, Reactive Blue 19 and 2,2'-azino-bis(3-ethylbenzothiazoline-6-sulfonic acid)) [Escherichia coli]; R232E (the mutant shows no activity towards Reactive Blue 19 and 2,2'-azino-bis(3-ethylbenzothiazoline-6-sulfonic acid), but about 40% of wild type activity with guaiacol and 35% activity with catechol) [Escherichia coli]; R232L (the mutant shows no activity towards Reactive Blue 19 and 2,2'-azino-bis(3-ethylbenzothiazoline-6-sulfonic acid), but about 90% of wild type activity with guaiacol and 50% activity with catechol) [Escherichia coli]; S234Y (the mutant shows no activity towards guaiacol, catechol, Reactive Blue 19 and 2,2'-azino-bis(3-ethylbenzothiazoline-6-sulfonic acid)) [Escherichia coli]
pH optimum: 4-5 [Escherichia coli]
Crystal structure: in complex with heme, hanging drop vapor diffusion method, using 0.2 M ammonium sulfate, 20% (w/v) PEG3350 and 0.1 M Bis-Tris pH 5.5 [Escherichia coli]
Cloning: expressed in Escherichia coli BL21(DE3) cells [Escherichia coli]
Purification: Ni-chelating affinity column chromatography [Escherichia coli]
Names used: dye-decolorizing peroxidase [Escherichia coli]; YfeX [Escherichia coli]

Linde, D.; Pogni, R.; Canellas, M.; Lucas, F.; Guallar, V.; Baratto, M.C.; Sinicropi, A.; Saez-Jimenez, V.; Coscolin, C.; Romero, A.; Medrano, F.J.; Ruiz-Duenas, F.J.; Martinez, A.T. Catalytic surface radical in dye-decolorizing peroxidase a computational, spectroscopic and site-directed mutagenesis study (2015), Biochem. J., 466, 253-262 .
Organisms: Auricularia auricula-judae
Protein: dyp1 (I2DBY1)
Substrates and products: 2,2'-azino-bis(3-ethylbenzothiazoline-6-sulfonic acid) + H2O2 -> ?; 2,6-dimethoxyphenol + H2O2 + H+ -> ?; Reactive Blue 19 + H2O2 + H+ -> ?; Reactive Blue 5 + H2O2 + H+ -> ?; veratryl alcohol + H2O2 + H+ -> ?
Cofactors: heme
KM: 0.0106 mM for Reactive Blue 5 (mutant enzyme W377S, at pH 3.5 and 25°C); 0.0156 mM for Reactive Blue 5 (wild type enzyme, at pH 3.5 and 25°C); 0.09 mM for Reactive Blue 19 (wild type enzyme, at pH 3.5 and 25°C); 0.121 mM for 2,2'-azino-bis(3-ethylbenzothiazoline-6-sulfonic acid) (wild type enzyme, at pH 3.0 and 25°C); 0.703 mM for 2,6-dimethoxyphenol (wild type enzyme, at pH 3.0 and 25°C); 2.75 mM for 2,2'-azino-bis(3-ethylbenzothiazoline-6-sulfonic acid) (mutant enzyme W377S, at pH 3.0 and 25°C); 7.36 mM for veratryl alcohol (mutant enzyme W377S, at pH 2.5 and 25°C)
kcat: 0.23 s-1 for veratryl alcohol (mutant enzyme W377S, at pH 2.5 and 25°C); 0.7 s-1 for Reactive Blue 5 (mutant enzyme W377S, at pH 3.5 and 25°C); 4.8 s-1 for Reactive Blue 5 (wild type enzyme, at pH 3.5 and 25°C); 120 s-1 for 2,6-dimethoxyphenol (wild type enzyme, at pH 3.0 and 25°C); 171 s-1 for 2,2'-azino-bis(3-ethylbenzothiazoline-6-sulfonic acid) (mutant enzyme W377S, at pH 3.0 and 25°C); 224 s-1 for 2,2'-azino-bis(3-ethylbenzothiazoline-6-sulfonic acid) (wild type enzyme, at pH 3.0 and 25°C); 224 s-1 for Reactive Blue 19 (wild type enzyme, at pH 3.5 and 25°C)
kcat/KM: 0.032 mM-1 s-1 for veratryl alcohol (mutant enzyme W377S, at pH 2.5 and 25°C); 0.096 mM-1 s-1 for veratryl alcohol (wild type enzyme, at pH 2.5 and 25°C); 62 mM-1 s-1 for 2,2'-azino-bis(3-ethylbenzothiazoline-6-sulfonic acid) (mutant enzyme W377S, at pH 3.0 and 25°C); 68 mM-1 s-1 for Reactive Blue 5 (mutant enzyme W377S, at pH 3.5 and 25°C); 200 mM-1 s-1 for 2,6-dimethoxyphenol (wild type enzyme, at pH 3.0 and 25°C); 310 mM-1 s-1 for Reactive Blue 5 (wild type enzyme, at pH 3.5 and 25°C); 1850 mM-1 s-1 for 2,2'-azino-bis(3-ethylbenzothiazoline-6-sulfonic acid) (wild type enzyme, at pH 3.0 and 25°C); 2460 mM-1 s-1 for Reactive Blue 19 (wild type enzyme, at pH 3.5 and 25°C)
Variants: G169L (the mutant shows strongly increased activity compared to the wild type enzyme); W377S (inactive); Y147F/Y337F (the mutant shows reduced activity compared to the wild type enzyme); Y147S (the mutant shows reduced activity compared to the wild type enzyme); Y337S (the mutant shows about wild type activity)
Crystal structure: hanging drop vapor diffusion method, using 32.5% (w/v) PEG 4000 as precipitant
Cloning: expressed in Escherichia coli BL21(DE3) cells
Names used: dye-decolorizing peroxidase; DyP-I